EC 6.5.1.2: DNA ligase (NAD+) (BRENDA) (part 5 of 9)
Reaction: ATP + (deoxyribonucleotide)n-3'-hydroxyl + 5'-phospho-(deoxyribonucleotide)m = (deoxyribonucleotide)n+m + AMP + beta-nicotinamide D-nucleotide

IC50 (continued):
- 0.00008 mM for 3'-chloro-2-(cyclopentyloxy)-3'-deoxyadenosine (pH and temperature not specified in the publication); Streptococcus pneumoniae [Pergolizzi 2016]
- 0.00008 mM for 5'-deoxy-2-(pentyloxy)adenosine (pH and temperature not specified in the publication); Streptococcus pneumoniae [Stokes 2011]
- 0.00008 mM for 5'-deoxy-2-[(spiro[2.2]pentan-1-yl)methoxy]adenosine (pH and temperature not specified in the publication); Haemophilus influenzae [Pergolizzi 2016]
- 0.00008 mM for 9-(3-chloro-3-deoxy-beta-D-xylofuranosyl)-2-(cyclopentyloxy)-9H-purin-6-amine (pH and temperature not specified in the publication); Streptococcus pneumoniae [Stokes 2011]
- 0.000081 mM for 2-(butylsulfanyl)adenosine (pH 7.5, 22°C); Mycoplasma pneumoniae [Mills 2011]
- 0.000082 mM for 5'-deoxy-2-(spiro[2.2]pent-1-ylmethoxy)adenosine (pH 7.5, 22°C); Staphylococcus aureus [Mills 2011]
- 0.000084 mM for 5,7-diamino-2-tert-butyl-4-[4-(hydroxymethyl)-1,3-thiazol-2-yl]-4a,8a-dihydropyrido[2,3-d]pyrimidine-6-carbonitrile (at pH 7.4 and 20°C); Staphylococcus aureus [Murphy-Benenato 2015]
- 0.00009 mM for 2-(cyclopentyloxy)-3',5'-dideoxy-5'-fluoro-3'-(1H-triaziren-1-yl)adenosine (pH and temperature not specified in the publication); Staphylococcus aureus [Pergolizzi 2016]
- 0.00009 mM for 2-(cyclopentyloxy)-9-[3,5-dideoxy-5-fluoro-3-(2l5-triaz-1-en-2-yn-1-yl)-b-D-xylofuranosyl]-9H-purin-6-amine (pH and temperature not specified in the publication); Staphylococcus aureus [Stokes 2011]
- 0.00009 mM for 4-amino-2-(1,4-dioxaspiro[4.5]dec-8-yloxy)-8-[(1R)-2-hydroxycyclopentyl]pyrido[2,3-d]pyrimidin-5(8H)-one (pH and temperature not specified in the publication); Escherichia coli [Wang 2012]
- 0.0001 mM for (2R,3R,4S,5R)-2-[6-amino-2-(butylsulfanyl)-9H-purin-9-yl]-5-(hydroxymethyl)tetrahydrofuran-3,4-diol (wild-type, 25°C, pH 7.5); Streptococcus pneumoniae [Jahic 2012]
- 0.0001 mM for 2-amino-5-oxo-5H-chromeno[2,3-b]pyridine-3-carboxamide; Escherichia coli [Dwivedi 2008]
- 0.0001 mM for 5,7-diamino-2-tert-butyl-4-(3H-pyrazol-3-yl)-4a,8a-dihydropyrido[2,3-d]pyrimidine-6-carbonitrile (at pH 7.4 and 20°C); Staphylococcus aureus [Murphy-Benenato 2015]
- 0.0001 mM for 7-amino-2-tert-butyl-4-(1H-pyrrol-2-yl)pyrido[2,3-d]pyrimidine-6-carboxamide (pH and temperature not specified in the publication); Streptococcus pneumoniae, Haemophilus influenzae [Hale 2015]
- 0.000106 mM for 5'-deoxy-5'-fluoro-2-[(trans-4-methylcyclohexyl)oxy]adenosine (pH 7.5, 22°C); Staphylococcus aureus [Mills 2011]
- 0.000107 mM for 2-amino[1,4]benzodioxino[2,3-b]pyridine-3-carboxamide (pH and temperature not specified in the publication); Streptococcus pneumoniae [Hale 2015]
- 0.00011 mM for 2-(cyclopentyloxy)-5'-deoxyadenosine (pH and temperature not specified in the publication); Haemophilus influenzae [Pergolizzi 2016]
- 0.00011 mM for 3'-chloro-2-(cyclopentyloxy)-3'-deoxyadenosine (pH and temperature not specified in the publication); Staphylococcus aureus [Pergolizzi 2016]
- 0.00011 mM for 4-amino-8-[(2R)-2-hydroxycyclohexyl]-2-[(2-methylcyclohexyl)oxy]pyrido[2,3-d]pyrimidin-5(8H)-one (pH and temperature not specified in the publication); Escherichia coli [Wang 2012]
- 0.00011 mM for 5'-deoxy-2-[(trans-4-methylcyclohexyl)oxy]adenosine (pH and temperature not specified in the publication); Haemophilus influenzae [Pergolizzi 2016]
- 0.00011 mM for 5,7-diamino-2-tert-butyl-4-(4,5-dihydro-1,3-oxazol-2-yl)-4a,8a-dihydropyrido[2,3-d]pyrimidine-6-carbonitrile (at pH 7.4 and 20°C); Staphylococcus aureus [Murphy-Benenato 2015]
- 0.00011 mM for 5,7-diamino-2-tert-butyl-4-(pyridin-3-yl)-4a,8a-dihydropyrido[2,3-d]pyrimidine-6-carbonitrile (at pH 7.4 and 20°C); Streptococcus pneumoniae [Murphy-Benenato 2015]
- 0.00011 mM for 5,7-diamino-2-tert-butyl-4-propyl-4a,8a-dihydropyrido[2,3-d]pyrimidine-6-carbonitrile (at pH 7.4 and 20°C); Staphylococcus aureus [Murphy-Benenato 2015]
- 0.00011 mM for 9-(3-chloro-3-deoxy-beta-D-xylofuranosyl)-2-(cyclopentyloxy)-9H-purin-6-amine (pH and temperature not specified in the publication); Staphylococcus aureus [Stokes 2011]
- 0.000112 mM for 2-(cyclopentyloxy)-5'-deoxyadenosine (pH 7.5, 22°C); Staphylococcus aureus [Mills 2011]
- 0.000117 mM for 2-(cyclopentyloxy)-5'-deoxyadenosine (pH 7.5, 22°C); Mycoplasma pneumoniae [Mills 2011]
- 0.00012 mM for 2-(cyclopentyloxy)-5'-deoxy-5'-fluoroadenosine (pH and temperature not specified in the publication); Staphylococcus aureus, Streptococcus pneumoniae [Pergolizzi 2016]
- 0.00012 mM for 2-(cyclopentyloxy)-5'-deoxyadenosine (pH and temperature not specified in the publication); Staphylococcus aureus [Pergolizzi 2016]
- 0.00012 mM for 5'-deoxy-2-(pentyloxy)adenosine (pH and temperature not specified in the publication); Staphylococcus aureus [Stokes 2011]
- 0.00012 mM for 5'-deoxy-5'-fluoro-2-(pentyloxy)adenosine (pH and temperature not specified in the publication); Staphylococcus aureus, Streptococcus pneumoniae [Stokes 2011]
- 0.00012 mM for 5,7-diamino-2-tert-butyl-4-(3H-1,2,4-triazol-3-yl)-4a,8a-dihydropyrido[2,3-d]pyrimidine-6-carbonitrile (at pH 7.4 and 20°C); Streptococcus pneumoniae [Murphy-Benenato 2015]
- 0.00012 mM for 5,7-diamino-2-tert-butyl-4-(5-cyanopentyl)-4a,8a-dihydropyrido[2,3-d]pyrimidine-6-carbonitrile (at pH 7.4 and 20°C); Streptococcus pneumoniae [Murphy-Benenato 2015]
- 0.00012 mM for 5,7-diamino-2-tert-butyl-4-cyclopentyl-4a,8a-dihydropyrido[2,3-d]pyrimidine-6-carbonitrile (at pH 7.4 and 20°C); Staphylococcus aureus [Murphy-Benenato 2015]
- 0.00012 mM for 5,7-diamino-2-tert-butyl-4a,8a-dihydropyrido[2,3-d]pyrimidine-6-carbonitrile (at pH 7.4 and 20°C); Streptococcus pneumoniae [Murphy-Benenato 2015]
- 0.00013 mM for 2-(butylsulfanyl)-5'-deoxyadenosine (pH and temperature not specified in the publication); Streptococcus pneumoniae [Stokes 2011, Pergolizzi 2016]
- 0.00013 mM for 2-(cyclopentyloxy)-3',5'-dideoxy-3'-[(3,5-dichlorophenyl)methyl]adenosine (pH and temperature not specified in the publication); Staphylococcus aureus [Pergolizzi 2016]
- 0.00013 mM for 2-(cyclopentyloxy)-5'-deoxy-3'-O-(3,4-dichlorobenzyl)adenosine (pH and temperature not specified in the publication); Staphylococcus aureus [Stokes 2011]
- 0.00013 mM for 2-[(bicyclo[3.1.0]hexan-3-yl)oxy]-5'-deoxyadenosine (pH and temperature not specified in the publication); Staphylococcus aureus [Pergolizzi 2016]
- 0.000136 mM for 2-(butylsulfanyl)adenosine (pH 7.5, 22°C); Haemophilus influenzae [Mills 2011]
- 0.00014 mM for 2-(butylsulfanyl)adenosine (pH and temperature not specified in the publication); Streptococcus pneumoniae [Stokes 2011, Pergolizzi 2016]
- 0.00014 mM for 5'-deoxy-2-phenoxyadenosine (pH and temperature not specified in the publication); Staphylococcus aureus [Stokes 2011, Pergolizzi 2016]
- 0.00015 mM for 2-(cyclopentyloxy)adenosine (pH and temperature not specified in the publication); Streptococcus pneumoniae [Pergolizzi 2016]
- 0.00015 mM for 2-(pentyloxy)adenosine (pH and temperature not specified in the publication); Streptococcus pneumoniae [Stokes 2011]
- 0.00015 mM for 5,7-diamino-2-tert-butyl-4-phenyl-4a,8a-dihydropyrido[2,3-d]pyrimidine-6-carbonitrile (at pH 7.4 and 20°C); Streptococcus pneumoniae [Murphy-Benenato 2015]
- 0.00015 mM for 5,7-diamino-4a,8a-dihydropyrido[2,3-d]pyrimidine-6-carbonitrile (at pH 7.4 and 20°C); Streptococcus pneumoniae [Murphy-Benenato 2015]
- 0.000158 mM for 2-(cyclobutylmethoxy)-5'-deoxy-5'-fluoroadenosine (pH 7.5, 22°C); Escherichia coli [Mills 2011]
- 0.000158 mM for 5'-deoxy-5'-fluoro-2-[(trans-4-methylcyclohexyl)oxy]adenosine (pH 7.5, 22°C); Mycoplasma pneumoniae [Mills 2011]
- 0.00016 mM for 2-(cyclobutylmethoxy)-5'-deoxy-5'-fluoroadenosine (pH and temperature not specified in the publication); Escherichia coli [Pergolizzi 2016]
- 0.00016 mM for 5'-deoxy-2-[(trans-4-methylcyclohexyl)oxy]adenosine (pH and temperature not specified in the publication); Staphylococcus aureus [Stokes 2011, Pergolizzi 2016]
- 0.00016 mM for 5,7-diamino-2-tert-butyl-4-(pyridin-4-yl)-4a,8a-dihydropyrido[2,3-d]pyrimidine-6-carbonitrile (at pH 7.4 and 20°C); Streptococcus pneumoniae [Murphy-Benenato 2015]
- 0.00016 mM for 5,7-diamino-2-tert-butyl-4-(thiophen-2-yl)-4a,8a-dihydropyrido[2,3-d]pyrimidine-6-carbonitrile (at pH 7.4 and 20°C); Staphylococcus aureus [Murphy-Benenato 2015]
- 0.00017 mM for 2-(butylsulfanyl)-5'-deoxyadenosine (pH and temperature not specified in the publication); Staphylococcus aureus [Stokes 2011, Pergolizzi 2016]
- 0.00017 mM for 4-amino-2-[(2,4-dimethylcyclohexyl)oxy]-8-[(1R)-2-hydroxycyclopentyl]pyrido[2,3-d]pyrimidin-5(8H)-one (pH and temperature not specified in the publication); Escherichia coli [Wang 2012]
- 0.00017 mM for 5,7-diamino-2-tert-butyl-4-[4-(methoxymethyl)-1,3-thiazol-2-yl]-4a,8a-dihydropyrido[2,3-d]pyrimidine-6-carbonitrile (at pH 7.4 and 20°C); Staphylococcus aureus [Murphy-Benenato 2015]
- 0.00018 mM for 5'-deoxy-2-(spiro[2.2]pent-1-ylmethoxy)adenosine (pH 7.5, 22°C); Escherichia coli [Mills 2011]
- 0.00018 mM for 5'-deoxy-2-[(spiro[2.2]pentan-1-yl)methoxy]adenosine (pH and temperature not specified in the publication); Escherichia coli [Pergolizzi 2016]
- 0.00019 mM for 4-amino-8-[(2R)-2-hydroxycyclopentyl]-2-[(4-methylcyclohexyl)oxy]pyrido[2,3-d]pyrimidin-5(8H)-one (pH and temperature not specified in the publication); Escherichia coli [Wang 2012]
- 0.0002 mM for (2R,3R,4S,5R)-2-[6-amino-2-(butylsulfanyl)-9H-purin-9-yl]-5-(hydroxymethyl)tetrahydrofuran-3,4-diol (wild-type, 25°C, pH 7.5); Streptococcus pneumoniae [Jahic 2012]
- 0.0002 mM for 5'-deoxy-2-[(tricyclo[3.3.1.1~3,7~]decan-2-yl)methoxy]adenosine (pH and temperature not specified in the publication); Streptococcus pneumoniae [Pergolizzi 2016]
- 0.00021 mM for (2R,3R,4S,5R)-2-[6-amino-2-(cyclopentyloxy)-9H-purin-9-yl]-5-(hydroxymethyl)tetrahydrofuran-3,4-diol (pH and temperature not specified in the publication); Streptococcus pneumoniae [Murphy-Benenato 2014]
- 0.00022 mM for 5,7-diamino-2-tert-butyl-4-methyl-4a,8a-dihydropyrido[2,3-d]pyrimidine-6-carbonitrile (at pH 7.4 and 20°C); Staphylococcus aureus [Murphy-Benenato 2015]
- 0.00022 mM for 5,7-diamino-2-tert-butyl-4a,8a-dihydropyrido[2,3-d]pyrimidine-6-carbonitrile (at pH 7.4 and 20°C); Staphylococcus aureus [Murphy-Benenato 2015]
- 0.000225 mM for 4-amino-8-[(1S)-2,3-dihydroxycyclopentyl]-2-[(4-methylcyclohexyl)oxy]pyrido[2,3-d]pyrimidin-5(8H)-one (pH and temperature not specified in the publication); Escherichia coli [Wang 2012]
- 0.00023 mM for 2,4-diamino-7-tert-butyl-4a,8a-dihydro-1,8-naphthyridine-3-carbonitrile (at pH 7.4 and 20°C); Escherichia coli [Murphy-Benenato 2015]
- 0.00024 mM for 7-amino-2-tert-butyl-4-(1H-pyrrol-2-yl)pyrido[2,3-d]pyrimidine-6-carboxamide (pH and temperature not specified in the publication); Staphylococcus aureus [Hale 2015]
- 0.00026 mM for 2-[(decahydronaphthalen-2-yl)oxy]-5'-deoxyadenosine (pH and temperature not specified in the publication); Haemophilus influenzae [Pergolizzi 2016]
- 0.00026 mM for 5,7-diamino-2-tert-butyl-4-(4-cyanobutyl)-4a,8a-dihydropyrido[2,3-d]pyrimidine-6-carbonitrile (at pH 7.4 and 20°C); Staphylococcus aureus [Murphy-Benenato 2015]
- 0.00027 mM for 5,7-diamino-2-tert-butyl-4-(3H-1,2,4-triazol-3-yl)-4a,8a-dihydropyrido[2,3-d]pyrimidine-6-carbonitrile (at pH 7.4 and 20°C); Staphylococcus aureus [Murphy-Benenato 2015]
- 0.0003 mM for 2-amino-6-bromo-7-(trifluoromethyl)-1,8-naphthyridine-3-carboxamide (pH and temperature not specified in the publication); Escherichia coli [Surivet 2012]
- 0.0003 mM for 2-amino-6-bromo-7-tert-butyl-1,8-naphthyridine-3-carboxamide (pH and temperature not specified in the publication); Escherichia coli [Surivet 2012]
- 0.0003 mM for 5,7-diamino-2-tert-butyl-4-(5-cyclohexylpentyl)-4a,8a-dihydropyrido[2,3-d]pyrimidine-6-carbonitrile (at pH 7.4 and 20°C); Streptococcus pneumoniae [Murphy-Benenato 2015]
- 0.00031 mM for 4-amino-2-[(1,3-difluoropropan-2-yl)oxy]-8-(2-hydroxyethyl)pyrido[2,3-d]pyrimidin-5(8H)-one (pH and temperature not specified in the publication); Escherichia coli [Wang 2012]
- 0.00031 mM for 5,7-diamino-2-tert-butyl-4-(1H-imidazol-1-yl)-4a,8a-dihydropyrido[2,3-d]pyrimidine-6-carbonitrile (at pH 7.4 and 20°C); Haemophilus influenzae [Murphy-Benenato 2015]
- 0.00031 mM for 5,7-diamino-2-tert-butyl-4-(thiophen-3-yl)-4a,8a-dihydropyrido[2,3-d]pyrimidine-6-carbonitrile (at pH 7.4 and 20°C); Streptococcus pneumoniae [Murphy-Benenato 2015]
- 0.00032 mM for 5'-deoxy-2-[(trans-4-methylcyclohexyl)oxy]adenosine (pH and temperature not specified in the publication); Escherichia coli [Pergolizzi 2016]
- 0.00032 mM for 5'-deoxy-5'-fluoro-2-[(trans-4-methylcyclohexyl)oxy]adenosine (pH 7.5, 22°C); Escherichia coli [Mills 2011]
- 0.00034 mM for 5,7-diamino-2-(propan-2-yl)-4a,8a-dihydropyrido[2,3-d]pyrimidine-6-carbonitrile (at pH 7.4 and 20°C); Streptococcus pneumoniae [Murphy-Benenato 2015]
- 0.00035 mM for 4-amino-8-[(1R)-2-hydroxycyclopentyl]-2-[[4-(trifluoromethyl)cyclohexyl]oxy]pyrido[2,3-d]pyrimidin-5(8H)-one (pH and temperature not specified in the publication); Escherichia coli [Wang 2012]
- 0.00035 mM for 5,7-diamino-2-tert-butyl-4-(5-cyanopentyl)-4a,8a-dihydropyrido[2,3-d]pyrimidine-6-carbonitrile (at pH 7.4 and 20°C); Staphylococcus aureus [Murphy-Benenato 2015]
- 0.00037 mM for 2-(cyclopentyloxy)-5'-deoxyadenosine (pH 7.5, 22°C); Escherichia coli [Mills 2011]
- 0.00037 mM for 2-(cyclopentyloxy)-5'-deoxyadenosine (pH and temperature not specified in the publication); Escherichia coli [Pergolizzi 2016]
- 0.00037 mM for 5'-deoxy-5'-fluoro-2-[[1-(hydroxymethyl)cyclopropyl]methoxy]adenosine (pH and temperature not specified in the publication); Staphylococcus aureus [Stokes 2011, Pergolizzi 2016]
- 0.00038 mM for 2-(cyclopentylsulfanyl)adenosine (pH and temperature not specified in the publication); Staphylococcus aureus [Pergolizzi 2016]
- 0.00038 mM for 2-(pentylsulfanyl)adenosine (pH and temperature not specified in the publication); Staphylococcus aureus [Stokes 2011]
- 0.00039 mM for ethyl 2-(5,7-diamino-2-tert-butyl-6-cyano-4a,8a-dihydropyrido[2,3-d]pyrimidin-4-yl)-1,3-thiazole-5-carboxylate (at pH 7.4 and 20°C); Streptococcus pneumoniae [Murphy-Benenato 2015]
- 0.0004 mM for 2-[(decahydronaphthalen-2-yl)oxy]adenosine (pH and temperature not specified in the publication); Haemophilus influenzae [Pergolizzi 2016]
- 0.0004 mM for 2-amino-6-cyclopropyl-7-(trifluoromethyl)-1,8-naphthyridine-3-carboxamide (pH and temperature not specified in the publication); Escherichia coli [Surivet 2012]
- 0.0004 mM for 2-amino-6-ethenyl-7-(trifluoromethyl)-1,8-naphthyridine-3-carboxamide (pH and temperature not specified in the publication); Escherichia coli [Surivet 2012]
- 0.0004 mM for 5'-deoxy-5'-fluoro-2-[[1-(hydroxymethyl)cyclopropyl]methoxy]adenosine (pH and temperature not specified in the publication); Streptococcus pneumoniae [Stokes 2011, Pergolizzi 2016]
- 0.0004 mM for 5,7-diamino-2-tert-butyl-4-(pyridin-4-yl)-4a,8a-dihydropyrido[2,3-d]pyrimidine-6-carbonitrile (at pH 7.4 and 20°C); Staphylococcus aureus [Murphy-Benenato 2015]
- 0.00041 mM for 5,7-diamino-2-(propan-2-yl)-4a,8a-dihydropyrido[2,3-d]pyrimidine-6-carbonitrile (at pH 7.4 and 20°C); Staphylococcus aureus [Murphy-Benenato 2015]
- 0.00042 mM for 4-amino-8-(2-hydroxyethyl)-2-(4-methylcyclohexyl)pyrido[2,3-d]pyrimidin-5(8H)-one (pH and temperature not specified in the publication); Escherichia coli [Wang 2012]
- 0.00042 mM for 5,7-diamino-2-tert-butyl-4-(pyridin-2-yl)-4a,8a-dihydropyrido[2,3-d]pyrimidine-6-carbonitrile (at pH 7.4 and 20°C); Streptococcus pneumoniae [Murphy-Benenato 2015]
- 0.00043 mM for (2R,3R,4S,5R)-2-[6-amino-2-(cyclopentyloxy)-9H-purin-9-yl]-5-(hydroxymethyl)tetrahydrofuran-3,4-diol (pH and temperature not specified in the publication); Staphylococcus aureus [Murphy-Benenato 2014]
- 0.00043 mM for 2-(cyclopentyloxy)adenosine (pH and temperature not specified in the publication); Staphylococcus aureus [Pergolizzi 2016]
- 0.00043 mM for 2-(pentyloxy)adenosine (pH and temperature not specified in the publication); Staphylococcus aureus [Stokes 2011]
- 0.00043 mM for 5,7-diamino-2-tert-butyl-4-(pyridin-3-yl)-4a,8a-dihydropyrido[2,3-d]pyrimidine-6-carbonitrile (at pH 7.4 and 20°C); Staphylococcus aureus [Murphy-Benenato 2015]
- 0.00044 mM for 2-(cyclopentylsulfanyl)adenosine (pH and temperature not specified in the publication); Streptococcus pneumoniae [Pergolizzi 2016]
- 0.00044 mM for 2-(pentylsulfanyl)adenosine (pH and temperature not specified in the publication); Streptococcus pneumoniae [Stokes 2011]
- 0.00046 mM for 5,7-diamino-2-cyclobutyl-4a,8a-dihydropyrido[2,3-d]pyrimidine-6-carbonitrile (at pH 7.4 and 20°C); Streptococcus pneumoniae [Murphy-Benenato 2015]
- 0.00047 mM for 5,7-diamino-2-cyclopentyl-4a,8a-dihydropyrido[2,3-d]pyrimidine-6-carbonitrile (at pH 7.4 and 20°C); Staphylococcus aureus [Murphy-Benenato 2015]
- 0.00047 mM for 5,7-diamino-2-tert-butyl-4-phenyl-4a,8a-dihydropyrido[2,3-d]pyrimidine-6-carbonitrile (at pH 7.4 and 20°C); Staphylococcus aureus [Murphy-Benenato 2015]
- 0.00049 mM for 5,7-diamino-2-tert-butyl-4-(1,3-thiazol-2-yl)-4a,8a-dihydropyrido[2,3-d]pyrimidine-6-carbonitrile (at pH 7.4 and 20°C); Haemophilus influenzae [Murphy-Benenato 2015]
- 0.00049 mM for 5-([4-amino-2-[(4-methylcyclohexyl)oxy]-5-oxopyrido[2,3-d]pyrimidin-8(5H)-yl]methyl)thiophene-2-carboxylic acid (pH and temperature not specified in the publication); Escherichia coli [Wang 2012]
- 0.0005 mM for 2-amino-5-methyl-7-(trifluoromethyl)-1,8-naphthyridine-3-carboxamide (pH and temperature not specified in the publication); Escherichia coli [Surivet 2012]
- 0.0005 mM for 2-amino-6-(hydroxymethyl)-7-(trifluoromethyl)-1,8-naphthyridine-3-carboxamide (pH and temperature not specified in the publication); Escherichia coli [Surivet 2012]
- 0.0005 mM for 2-amino-6-benzyl-7-chloro-5-methyl-1,8-naphthyridine-3-carboxamide (pH and temperature not specified in the publication); Escherichia coli [Surivet 2012]
- 0.0005 mM for 2-amino-6-bromo-5-(3-hydroxyazetidin-1-yl)-7-(trifluoromethyl)-1,8-naphthyridine-3-carboxamide (pH and temperature not specified in the publication); Escherichia coli [Surivet 2012]
- 0.0005 mM for 2-amino-6-bromo-7-cyclopentyl-1,8-naphthyridine-3-carboxamide (pH and temperature not specified in the publication); Escherichia coli [Surivet 2012]
- 0.0005 mM for 2-amino-6-methyl-7-(trifluoromethyl)-1,8-naphthyridine-3-carboxamide (pH and temperature not specified in the publication); Escherichia coli [Surivet 2012]
- 0.0005 mM for 2-amino-7-(trifluoromethyl)-1,8-naphthyridine-3-carboxamide (pH and temperature not specified in the publication); Escherichia coli [Surivet 2012]
- 0.0005 mM for 2-methylthio-ATP; Enterococcus faecalis [Shuman 2009]
- 0.0005 mM for 5,7-diamino-2-tert-butyl-4-[4-(hydroxymethyl)-1,3-thiazol-2-yl]-4a,8a-dihydropyrido[2,3-d]pyrimidine-6-carbonitrile (at pH 7.4 and 20°C); Haemophilus influenzae [Murphy-Benenato 2015]
- 0.0005 mM for 5,7-diamino-4a,8a-dihydropyrido[2,3-d]pyrimidine-6-carbonitrile (at pH 7.4 and 20°C); Staphylococcus aureus [Murphy-Benenato 2015]
- 0.000507 mM for (2R,3R,4S,5R)-2-[6-amino-2-(butylsulfanyl)-4,5-dihydro-9H-purin-9-yl]-5-(hydroxymethyl)oxolane-3,4-diol (pH and temperature not specified in the publication); Staphylococcus aureus [Hale 2015]
- 0.000507 mM for 2-(butylsulfanyl)adenosine (pH 7.5, 22°C); Staphylococcus aureus [Mills 2011]
- 0.00051 mM for (2R,3R,4S,5R)-2-[6-amino-2-(cyclopentyloxy)-9H-purin-9-yl]-5-(hydroxymethyl)tetrahydrofuran-3,4-diol (pH and temperature not specified in the publication); Haemophilus influenzae [Murphy-Benenato 2014]
- 0.00051 mM for 2-(butylsulfanyl)adenosine (pH and temperature not specified in the publication); Haemophilus influenzae [Pergolizzi 2016]
- 0.00051 mM for 2-(cyclopentyloxy)adenosine (pH and temperature not specified in the publication); Haemophilus influenzae [Pergolizzi 2016]
- 0.00052 mM for 5,7-diamino-2-cyclopentyl-4a,8a-dihydropyrido[2,3-d]pyrimidine-6-carbonitrile (at pH 7.4 and 20°C); Streptococcus pneumoniae [Murphy-Benenato 2015]
- 0.00052 mM for 5,7-diamino-2-tert-butyl-4-(thiophen-2-yl)-4a,8a-dihydropyrido[2,3-d]pyrimidine-6-carbonitrile (at pH 7.4 and 20°C); Haemophilus influenzae [Murphy-Benenato 2015]
- 0.00053 mM for 5,7-diamino-2-cyclopropyl-4a,8a-dihydropyrido[2,3-d]pyrimidine-6-carbonitrile (at pH 7.4 and 20°C); Streptococcus pneumoniae [Murphy-Benenato 2015]
- 0.00053 mM for ethyl 2-(5,7-diamino-2-tert-butyl-6-cyano-4a,8a-dihydropyrido[2,3-d]pyrimidin-4-yl)-1,3-thiazole-4-carboxylate (at pH 7.4 and 20°C); Staphylococcus aureus [Murphy-Benenato 2015]
- 0.00055 mM for 5,7-diamino-2-tert-butyl-4-(pyrimidin-4-yl)-4a,8a-dihydropyrido[2,3-d]pyrimidine-6-carbonitrile (at pH 7.4 and 20°C); Streptococcus pneumoniae [Murphy-Benenato 2015]
- 0.00055 mM for 5-(5,7-diamino-2-tert-butyl-6-cyano-4a,8a-dihydropyrido[2,3-d]pyrimidin-4-yl)thiophene-2-carboxylic acid (at pH 7.4 and 20°C); Staphylococcus aureus [Murphy-Benenato 2015]
- 0.00059 mM for 5,7-diamino-2-cyclohexyl-4a,8a-dihydropyrido[2,3-d]pyrimidine-6-carbonitrile (at pH 7.4 and 20°C); Streptococcus pneumoniae [Murphy-Benenato 2015]
- 0.0006 mM for 2-amino-6-ethyl-7-(trifluoromethyl)-1,8-naphthyridine-3-carboxamide (pH and temperature not specified in the publication); Escherichia coli [Surivet 2012]
- 0.0006 mM for pyridochromanone (IC50: 0.0006 mM); Mycobacterium tuberculosis [Gong 2004]
- 0.00062 mM for 5-(5,7-diamino-2-tert-butyl-6-cyano-4a,8a-dihydropyrido[2,3-d]pyrimidin-4-yl)thiophene-2-carboxylic acid (at pH 7.4 and 20°C); Haemophilus influenzae [Murphy-Benenato 2015]
- 0.00064 mM for 5,7-diamino-2-tert-butyl-4-(4H-1,2,3-triazol-4-yl)-4a,8a-dihydropyrido[2,3-d]pyrimidine-6-carbonitrile (at pH 7.4 and 20°C); Haemophilus influenzae [Murphy-Benenato 2015]
- 0.00065 mM for 5,7-diamino-2-tert-butyl-4-(4-cyanobutyl)-4a,8a-dihydropyrido[2,3-d]pyrimidine-6-carbonitrile (at pH 7.4 and 20°C); Haemophilus influenzae [Murphy-Benenato 2015]
- 0.00067 mM for 5,7-diamino-2-cyclopropyl-4a,8a-dihydropyrido[2,3-d]pyrimidine-6-carbonitrile (at pH 7.4 and 20°C); Staphylococcus aureus [Murphy-Benenato 2015]
- 0.00069 mM for 5,7-diamino-2-cyclobutyl-4a,8a-dihydropyrido[2,3-d]pyrimidine-6-carbonitrile (at pH 7.4 and 20°C); Staphylococcus aureus [Murphy-Benenato 2015]
- 0.0007 mM for 2-amino-6-bromo-5-(4-hydroxypiperidin-1-yl)-7-(trifluoromethyl)-1,8-naphthyridine-3-carboxamide (pH and temperature not specified in the publication); Escherichia coli [Surivet 2012]
- 0.0007 mM for 2-amino-6-bromo-5-[(2-hydroxyethyl)(methyl)amino]-7-(trifluoromethyl)-1,8-naphthyridine-3-carboxamide (pH and temperature not specified in the publication); Escherichia coli [Surivet 2012]
- 0.0007 mM for 2-amino-6-bromo-5-[(3R)-3-hydroxypyrrolidin-1-yl]-7-(trifluoromethyl)-1,8-naphthyridine-3-carboxamide (pH and temperature not specified in the publication); Escherichia coli [Surivet 2012]
- 0.00072 mM for 5,7-diamino-2-phenyl-4a,8a-dihydropyrido[2,3-d]pyrimidine-6-carbonitrile (at pH 7.4 and 20°C); Streptococcus pneumoniae [Murphy-Benenato 2015]
- 0.00072 mM for 5,7-diamino-2-tert-butyl-4-(methylsulfanyl)-4a,8a-dihydropyrido[2,3-d]pyrimidine-6-carbonitrile (at pH 7.4 and 20°C); Haemophilus influenzae [Murphy-Benenato 2015]
- 0.00074 mM for 5,7-diamino-2-tert-butyl-4-(thiophen-3-yl)-4a,8a-dihydropyrido[2,3-d]pyrimidine-6-carbonitrile (at pH 7.4 and 20°C); Staphylococcus aureus [Murphy-Benenato 2015]
- 0.00078 mM for 5,7-diamino-2-tert-butyl-4-(3H-pyrazol-3-yl)-4a,8a-dihydropyrido[2,3-d]pyrimidine-6-carbonitrile (at pH 7.4 and 20°C); Haemophilus influenzae [Murphy-Benenato 2015]
- 0.00079 mM for 5,7-diamino-2-tert-butyl-4-[4-(methoxymethyl)-1,3-thiazol-2-yl]-4a,8a-dihydropyrido[2,3-d]pyrimidine-6-carbonitrile (at pH 7.4 and 20°C); Haemophilus influenzae [Murphy-Benenato 2015]
- 0.0008 mM for 2-amino-6-(propan-2-yl)-7-(trifluoromethyl)-1,8-naphthyridine-3-carboxamide (pH and temperature not specified in the publication); Escherichia coli [Surivet 2012]
- 0.0008 mM for 2-amino-6-benzyl-7-(trifluoromethyl)-1,8-naphthyridine-3-carboxamide (pH and temperature not specified in the publication); Escherichia coli [Surivet 2012]
- 0.0008 mM for 2-amino-7-chloro-5-methyl-6-(prop-2-en-1-yl)-1,8-naphthyridine-3-carboxamide (pH and temperature not specified in the publication); Escherichia coli [Surivet 2012]
- 0.00081 mM for 5,7-diamino-2-cyclohexyl-4a,8a-dihydropyrido[2,3-d]pyrimidine-6-carbonitrile (at pH 7.4 and 20°C); Staphylococcus aureus [Murphy-Benenato 2015]
- 0.00087 mM for 5'-deoxy-5'-fluoro-2-[(1,3-thiazol-2-yl)methoxy]adenosine (pH and temperature not specified in the publication); Streptococcus pneumoniae [Pergolizzi 2016]
- 0.0009 mM for 2,4-diamino-5-oxo-5H-chromeno[2,3-b]pyridine-3-carbonitrile; Escherichia coli [Dwivedi 2008]
- 0.00091 mM for 5'-deoxy-5'-fluoro-2-[(1,3-thiazol-2-yl)methoxy]adenosine (pH and temperature not specified in the publication); Staphylococcus aureus [Pergolizzi 2016]
- 0.00097 mM for 5,7-diamino-2-phenyl-4a,8a-dihydropyrido[2,3-d]pyrimidine-6-carbonitrile (at pH 7.4 and 20°C); Staphylococcus aureus [Murphy-Benenato 2015]
- 0.001 mM for 2-amino-5-[(3R)-3-aminopyrrolidin-1-yl]-6-bromo-7-(trifluoromethyl)-1,8-naphthyridine-3-carboxamide (pH and temperature not specified in the publication); Escherichia coli [Surivet 2012]
- 0.001 mM for 2-amino-6-(2-phenylethyl)-7-(trifluoromethyl)-1,8-naphthyridine-3-carboxamide (value above, pH and temperature not specified in the publication); Escherichia coli [Surivet 2012]
- 0.001 mM for 2-amino-7-chloro-5-methyl-6-(pyridin-4-ylmethyl)-1,8-naphthyridine-3-carboxamide (pH and temperature not specified in the publication); Escherichia coli [Surivet 2012]
- 0.00101 mM for 5,7-diamino-2-tert-butyl-4-(pyridin-2-yl)-4a,8a-dihydropyrido[2,3-d]pyrimidine-6-carbonitrile (at pH 7.4 and 20°C); Staphylococcus aureus [Murphy-Benenato 2015]
- 0.00102 mM for 2,7-bis[(3,4,5-trimethoxyphenyl)methyl]cycloheptan-1-one (at pH 8.0 and 20°C); Wolbachia sp. subsp. Brugia malayi [Shrivastava 2015]
- 0.00106 mM for 4-amino-8-(2-hydroxyethyl)-2-(propan-2-yloxy)pyrido[2,3-d]pyrimidin-5(8H)-one (pH and temperature not specified in the publication); Escherichia coli [Wang 2012]
- 0.0011 mM for 2-methylthio ATP (37°C, pH 7.4, DNA ligation); Escherichia coli [Miesel 2007]
- 0.0011 mM for 5,7-diamino-2-(2-methylpropyl)-4a,8a-dihydropyrido[2,3-d]pyrimidine-6-carbonitrile (at pH 7.4 and 20°C); Staphylococcus aureus [Murphy-Benenato 2015]
- 0.0011 mM for 5,7-diamino-2-tert-butyl-4-propyl-4a,8a-dihydropyrido[2,3-d]pyrimidine-6-carbonitrile (at pH 7.4 and 20°C); Haemophilus influenzae [Murphy-Benenato 2015]
- 0.00127 mM for 2-(butylsulfanyl)adenosine (pH 7.5, 22°C); Escherichia coli [Mills 2011]
- 0.00127 mM for 2-(butylsulfanyl)adenosine (pH and temperature not specified in the publication); Escherichia coli [Pergolizzi 2016]
- 0.00133 mM for 5,7-diamino-2-tert-butyl-4-(pyridin-3-yl)-4a,8a-dihydropyrido[2,3-d]pyrimidine-6-carbonitrile (at pH 7.4 and 20°C); Haemophilus influenzae [Murphy-Benenato 2015]
- 0.0014 mM for 5,7-diamino-2-tert-butyl-4-(3H-1,2,4-triazol-3-yl)-4a,8a-dihydropyrido[2,3-d]pyrimidine-6-carbonitrile (at pH 7.4 and 20°C); Haemophilus influenzae [Murphy-Benenato 2015]
- 0.0014 mM for Chloroquine diphosphate (IC50: 0.0014 mM); Staphylococcus aureus [Gul 2004]
- 0.00144 mM for 5,7-diamino-2-tert-butyl-4-(pyrimidin-4-yl)-4a,8a-dihydropyrido[2,3-d]pyrimidine-6-carbonitrile (at pH 7.4 and 20°C); Staphylococcus aureus [Murphy-Benenato 2015]
- 0.0015 mM for (3aR,5R,6R,6aS)-5-[6-amino-2-(methylsulfanyl)-9H-purin-9-yl]-6-hydroxy-2-sulfanyltetrahydro-2H-2lambda-5-furo[2,3-d][1,3,2]dioxaphosphol-2-one (pH and temperature not specified in the publication); Escherichia coli [Pergolizzi 2016]
- 0.0015 mM for 5,7-diamino-2-methyl-4a,8a-dihydropyrido[2,3-d]pyrimidine-6-carbonitrile (at pH 7.4 and 20°C); Staphylococcus aureus [Murphy-Benenato 2015]
- 0.0015 mM for Quinacrine; Escherichia coli [Dwivedi 2008]
- 0.0015 mM for Sp-3',5'-cyclic adenosine monophosphothiolate (37°C, pH 7.4, DNA ligation); Escherichia coli [Miesel 2007]
- 0.0016 mM for 5,7-diamino-2-tert-butyl-4-(5-cyclohexylpentyl)-4a,8a-dihydropyrido[2,3-d]pyrimidine-6-carbonitrile (at pH 7.4 and 20°C); Staphylococcus aureus [Murphy-Benenato 2015]
- 0.00165 mM for 5,7-diamino-2-tert-butyl-4-(4,5-dihydro-1,3-oxazol-2-yl)-4a,8a-dihydropyrido[2,3-d]pyrimidine-6-carbonitrile (at pH 7.4 and 20°C); Haemophilus influenzae [Murphy-Benenato 2015]
- 0.0017 mM for 5'-deoxy-2-[(tricyclo[3.3.1.1~3,7~]decan-2-yl)methoxy]adenosine (pH and temperature not specified in the publication); Haemophilus influenzae [Pergolizzi 2016]
- 0.0017 mM for 5,7-diamino-2-tert-butyl-4-methyl-4a,8a-dihydropyrido[2,3-d]pyrimidine-6-carbonitrile (at pH 7.4 and 20°C); Haemophilus influenzae [Murphy-Benenato 2015]
- 0.0018 mM for 5,7-diamino-2-(2-methylpropyl)-4a,8a-dihydropyrido[2,3-d]pyrimidine-6-carbonitrile (at pH 7.4 and 20°C); Streptococcus pneumoniae [Murphy-Benenato 2015]
- 0.0018 mM for 5,7-diamino-2-tert-butyl-4-(5-cyanopentyl)-4a,8a-dihydropyrido[2,3-d]pyrimidine-6-carbonitrile (at pH 7.4 and 20°C); Haemophilus influenzae [Murphy-Benenato 2015]
- 0.0018 mM for 5,7-diamino-2-tert-butyl-4-phenyl-4a,8a-dihydropyrido[2,3-d]pyrimidine-6-carbonitrile (at pH 7.4 and 20°C); Haemophilus influenzae [Murphy-Benenato 2015]
- 0.0018 mM for N,N'-bis[4-((4-(diethylamino)-1-methylbutyl)amino)-quinoline-6-yl]sebacamide; Escherichia coli [Dwivedi 2008]
- 0.00195 mM for 4-amino-2-(2-fluoroethoxy)-8-(2-hydroxyethyl)pyrido[2,3-d]pyrimidin-5(8H)-one (pH and temperature not specified in the publication); Escherichia coli [Wang 2012]
- 0.002 mM for 2,4-diamino-7-tert-butyl-1,8-naphthyridine-3-carbonitrile (pH and temperature not specified in the publication); Haemophilus influenzae [Hale 2015]
- 0.00209 mM for 5,7-diamino-4a,8a-dihydropyrido[2,3-d]pyrimidine-6-carbonitrile (at pH 7.4 and 20°C); Haemophilus influenzae [Murphy-Benenato 2015]
- 0.0021 mM for 5,7-diamino-2-tert-butyl-4-cyclopentyl-4a,8a-dihydropyrido[2,3-d]pyrimidine-6-carbonitrile (at pH 7.4 and 20°C); Haemophilus influenzae [Murphy-Benenato 2015]
- 0.00219 mM for 5,7-diamino-2-tert-butyl-4-(thiophen-3-yl)-4a,8a-dihydropyrido[2,3-d]pyrimidine-6-carbonitrile (at pH 7.4 and 20°C); Haemophilus influenzae [Murphy-Benenato 2015]
- 0.00224 mM for 2,4-diamino-7-tert-butyl-4a,8a-dihydro-1,8-naphthyridine-3-carbonitrile (at pH 7.4 and 20°C); Haemophilus influenzae [Murphy-Benenato 2015]
- 0.0023 mM for 1,6-bis(4-fluorophenyl)dispiro[2.1.2(5).2(3)]nonan-4-one (at pH 8.0 and 20°C); Wolbachia sp. subsp. Brugia malayi [Shrivastava 2015]
- 0.0025 mM for 2-amino-5-(aminomethyl)-7-(trifluoromethyl)-1,8-naphthyridine-3-carboxamide (pH and temperature not specified in the publication); Escherichia coli [Surivet 2012]
- 0.0025 mM for 2-amino-5-phenyl-7-(trifluoromethyl)-1,8-naphthyridine-3-carboxamide (pH and temperature not specified in the publication); Escherichia coli [Surivet 2012]
- 0.0025 mM for 2-amino-6-cyclopentyl-7-(trifluoromethyl)-1,8-naphthyridine-3-carboxamide (pH and temperature not specified in the publication); Escherichia coli [Surivet 2012]
- 0.00267 mM for 5'-deoxy-2-phenoxyadenosine (pH and temperature not specified in the publication); Streptococcus pneumoniae [Stokes 2011, Pergolizzi 2016]
- 0.00275 mM for 5,7-diamino-2-tert-butyl-4-(pyridin-4-yl)-4a,8a-dihydropyrido[2,3-d]pyrimidine-6-carbonitrile (at pH 7.4 and 20°C); Haemophilus influenzae [Murphy-Benenato 2015]
- 0.0028 mM for 8-hydroxy-2-methyl-3,4-dihydroquinoline-6-carboxamide (pH and temperature not specified in the publication); Streptococcus pneumoniae [Hale 2015]
- 0.0029 mM for 1,6-bis(4-bromophenyl)dispiro[2.1.2(5).2(3)]nonan-4-one (at pH 8.0 and 20°C); Wolbachia sp. subsp. Brugia malayi [Shrivastava 2015]
- 0.003 mM for 4-amino-2-bromo-3-methylthieno[3,2-c]pyridine-7-carboxamide (pH and temperature not specified in the publication); Streptococcus pneumoniae [Murphy-Benenato 2014]
- 0.003 mM for 5-amino-3-(furan-2-yl)-1H-1,2,4-triazole-1-carboxamide (pH and temperature not specified in the publication); Streptococcus pneumoniae [Hale 2015]
- 0.0033 mM for doxorubicin (IC50: 0.0033 mM); Staphylococcus aureus [Gul 2004]
- 0.0035 mM for 4-amino-2-(cyclopentylsulfanyl)-8-(2-hydroxyethyl)pyrido[2,3-d]pyrimidin-5(8H)-one (pH and temperature not specified in the publication); Escherichia coli [Wang 2012]
- 0.0037 mM for 5,7-diamino-2-(cyclohexylmethyl)-4a,8a-dihydropyrido[2,3-d]pyrimidine-6-carbonitrile (at pH 7.4 and 20°C); Staphylococcus aureus [Murphy-Benenato 2015]
- 0.004 mM for 3-((R)-6-benzyloxy-2,2-dimethyl-tetrahydro-furo[2,3-d][1,3]dioxol-5-yl)-3-(3-phenoxymethyl-thioureido)-propionic acid ethyl ester (IC50: 0.004 mM); Mycobacterium tuberculosis [Srivastava 2005]
- 0.004 mM for ethyl 3-(3-benzoylthioureido)-3-(6-(benzyloxy)-2,2-dimethyl-dihydro-5H-furo[3,2-d][1,3]dioxol-5-yl)propanoate; Mycobacterium tuberculosis [Dube 2008]
- 0.004 mM for ethyl-3-O-benzyl-5,6-dideoxy-1,2-O-(1-methylethylidene)-5-[[(phenylcarbonyl)carbamoyl]amino]-alpha-L-xylo-heptofuranuronate; Mycobacterium tuberculosis [Dwivedi 2008]

References:
[Gul 2004] Gul, S.; Brown, R.; May, E.; Mazzulla, M.; Smyth, M.G.; Berry, C.; Morby, A.; Powell, D.J. Staphylococcus aureus DNA ligase: characterization of its kinetics of catalysis and development of a high-throughput screening compatible chemiluminescent hybridization protection assay (2004), Biochem. J., 383, 551-559.
[Gong 2004] Gong, C.; Martins, A.; Bongiorno, P.; Glickman, M.; Shuman, S. Biochemical and genetic analysis of the four DNA ligases of mycobacteria (2004), J. Biol. Chem., 279, 20594-20606.
[Srivastava 2005] Srivastava, S.K.; Tripathi, R.P.; Ramachandran, R. NAD+-dependent DNA ligase (Rv3014c) from Mycobacterium tuberculosis. Crystal structure of the adenylation domain and identification of novel inhibitors (2005), J. Biol. Chem., 280, 30273-30281.
[Miesel 2007] Miesel, L.; Kravec, C.; Xin, A.T.; McMonagle, P.; Ma, S.; Pichardo, J.; Feld, B.; Barrabee, E.; Palermo, R. A high-throughput assay for the adenylation reaction of bacterial DNA ligase (2007), Anal. Biochem., 366, 9-17.
[Dube 2008] Dube, D.; Kukshal, V.; Srivastava, S.K.; Tripathi, R.P.; Ramachandran, R. NAD+-dependent DNA ligase (Rv3014c) from M. tuberculosis: Strategies for inhibitor design (2008), Med. Chem. Res., 17, 189-198.
[Dwivedi 2008] Dwivedi, N.; Dube, D.; Pandey, J.; Singh, B.; Kukshal, V.; Ramachandran, R.; Tripathi, R.P. NAD+-dependent DNA ligase: a novel target waiting for the right inhibitor (2008), Med. Res. Rev., 28, 545-568.
[Shuman 2009] Shuman, S. DNA ligases: progress and prospects (2009), J. Biol. Chem., 284, 17365-17369.
[Mills 2011] Mills, S.D.; Eakin, A.E.; Buurman, E.T.; Newman, J.V.; Gao, N.; Huynh, H.; Johnson, K.D.; Lahiri, S.; Shapiro, A.B.; Walkup, G.K.; Yang, W.; Stokes, S.S. Novel bacterial NAD+-dependent DNA ligase inhibitors with broad-spectrum activity and antibacterial efficacy in vivo (2011), Antimicrob. Agents Chemother., 55, 1088-1096.
[Jahic 2012] Jahic, H.; Liu, C.F.; Thresher, J.; Livchak, S.; Wang, H.; Ehmann, D.E. The kinetic mechanism of S. pneumoniae DNA ligase and inhibition by adenosine-based antibacterial compounds (2012), Biochem. Pharmacol., 84, 654-660.
[Stokes 2011] Stokes, S.S.; Huynh, H.; Gowravaram, M.; Albert, R.; Cavero-Tomas, M.; Chen, B.; Harang, J.; Loch, J.T.; Lu, M.; Mullen, G.B.; Zhao, S.; Liu, C.F.; Mills, S.D. Discovery of bacterial NAD+-dependent DNA ligase inhibitors: optimization of antibacterial activity (2011), Bioorg. Med. Chem. Lett., 21, 4556-4560.
[Wang 2012] Wang, T.; Duncan, L.; Gu, W.; ODowd, H.; Wei, Y.; Perola, E.; Parsons, J.; Gross, C.H.; Moody, C.S.; Arends, S.J.; Charifson, P.S. Design, synthesis and biological evaluation of potent NAD+-dependent DNA ligase inhibitors as potential antibacterial agents. Part 2: 4-amino-pyrido[2,3-d]pyrimidin-5(8H)-ones (2012), Bioorg. Med. Chem. Lett., 22, 3699-3703.
[Surivet 2012] Surivet, J.P.; Lange, R.; Hubschwerlen, C.; Keck, W.; Specklin, J.L.; Ritz, D.; Bur, D.; Locher, H.; Seiler, P.; Strasser, D.S.; Prade, L.; Kohl, C.; Schmitt, C.; Chapoux, G.; Ilhan, E.; Ekambaram, N.; Athanasiou, A.; Knezevic, A.; Sabato, D.; Chambovey, A.; Gaertner, M.; Enderlin, M.; Boehme, M.; Sipp, S.i.p.p.e. Structure-guided design, synthesis and biological evaluation of novel DNA ligase inhibitors with in vitro and in vivo anti-staphylococcal activity (2012), Bioorg. Med. Chem. Lett., 22, 6705-6711.
[Murphy-Benenato 2014] Murphy-Benenato, K.; Wang, H.; McGuire, H.M.; Davis, H.E.; Gao, N.; Prince, D.B.; Jahic, H.; Stokes, S.S.; Boriack-Sjodin, P.A. Identification through structure-based methods of a bacterial NAD(+)-dependent DNA ligase inhibitor that avoids known resistance mutations (2014), Bioorg. Med. Chem. Lett., 24, 360-366.
[Shrivastava 2015] Shrivastava, N.; Nag, J.K.; Pandey, J.; Tripathi, R.P.; Shah, P.; Siddiqi, M.I.; Misra-Bhattacharya, S. Homology modeling of NAD+-dependent DNA ligase of the Wolbachia endosymbiont of Brugia malayi and its drug target potential using dispiro-cycloalkanones (2015), Antimicrob. Agents Chemother., 59, 3736-3747 .
[Murphy-Benenato 2015] Murphy-Benenato, K.E.; Gingipalli, L.; Boriack-Sjodin, P.A.; Martinez-Botella, G.; Carcanague, D.; Eyermann, C.J.; Gowravaram, M.; Harang, J.; Hale, M.R.; Ioannidis, G.; Jahic, H.; Johnstone, M.; Kutschke, A.; Laganas, V.A.; Loch, J.T.; Miller, M.D.; Oguto, H.; Patel, S.J. Negishi cross-coupling enabled synthesis of novel NAD+-dependent DNA ligase inhibitors and SAR development (2015), Bioorg. Med. Chem. Lett., 25, 5172-5177 .
[Pergolizzi 2016] Pergolizzi, G.; Wagner, G.K.; Bowater, R.P. Biochemical and structural characterisation of DNA ligases from bacteria and archaea (2016), Biosci. Rep., 36, e00391 .
[Hale 2015] Hale, M.; Brassington, C.; Carcanague, D.; Embrey, K.; Eyermann, C.; Giacobbe, R.; Gingipalli, L.; Gowravaram, M.; Harang, J.; Howard, T.; Ioannidis, G.; Jahic, H.; Kutschke, A.; Laganas, V.; Loch, J.; Miller, M.; Murphy-Benenato, K.; Oguto, H.; Otterbein, L-; Patel, S.J.; Sapiro, A.B.; Boriack-Sjodin, A. From fragments to leads Novel bacterial NAD+-dependent DNA ligase inhibitors (2015), Tetrahedron Lett., 56, 3108-3112 .